Fatty acid oxidation in an unnamed organism
Subsystem of Thomas2014 - The effect of aspirin resistance on platelet metabolism (constraint-based modelling) (BioModels MODEL1401290000), a genome-scale metabolic model of an unnamed organism. It holds 9 reactions and 5 genes.

1. Beta oxidation of long chain fatty acid (FAOXC180)
   Stearoyl-CoA (n-C18:0CoA) mitochondria + Coenzyme A mitochondria + H2O mitochondria + Nicotinamide adenine dinucleotide mitochondria + Flavin adenine dinucleotide oxidized mitochondria → H+ mitochondria + Flavin adenine dinucleotide reduced mitochondria + Acetyl-CoA mitochondria + Palmitoyl-CoA (n-C16:0CoA) mitochondria + Nicotinamide adenine dinucleotide - reduced mitochondria  (mitochondrion)
   Genes: 34 or 35

2. Beta oxidation of long chain fatty acid (FAOXC160)
   7 H2O mitochondria + Palmitoyl-CoA (n-C16:0CoA) mitochondria + 7 Nicotinamide adenine dinucleotide mitochondria + 7 Flavin adenine dinucleotide oxidized mitochondria + 7 Coenzyme A mitochondria → 7 H+ mitochondria + 7 Nicotinamide adenine dinucleotide - reduced mitochondria + 8 Acetyl-CoA mitochondria + 7 Flavin adenine dinucleotide reduced mitochondria  (mitochondrion)
   Genes: 34 or 35

3. Beta oxidation of long chain fatty acid (FAOXC16080m)
   4 H2O mitochondria + Palmitoyl-CoA (n-C16:0CoA) mitochondria + 4 Nicotinamide adenine dinucleotide mitochondria + 4 Flavin adenine dinucleotide oxidized mitochondria + 4 Coenzyme A mitochondria → Octanoyl-CoA (n-C8:0CoA) mitochondria + 4 H+ mitochondria + 4 Nicotinamide adenine dinucleotide - reduced mitochondria + 4 Acetyl-CoA mitochondria + 4 Flavin adenine dinucleotide reduced mitochondria  (mitochondrion)
   Genes: 34 or 35

4. Beta oxidation of med/long chain fatty acid (FAOXC80)
   Octanoyl-CoA (n-C8:0CoA) mitochondria + 3 H2O mitochondria + 3 Nicotinamide adenine dinucleotide mitochondria + 3 Flavin adenine dinucleotide oxidized mitochondria + 3 Coenzyme A mitochondria → 3 H+ mitochondria + 3 Nicotinamide adenine dinucleotide - reduced mitochondria + 4 Acetyl-CoA mitochondria + 3 Flavin adenine dinucleotide reduced mitochondria  (mitochondrion)
   Genes: 34 or 35

5. Beta oxidation  fatty acid (FAOXC1811603m)
   5 H2O mitochondria + Octadecenoyl-CoA (n-C18:1CoA) mitochondria + 5 Nicotinamide adenine dinucleotide mitochondria + 4 Flavin adenine dinucleotide oxidized mitochondria + 5 Coenzyme A mitochondria → Octanoyl-CoA (n-C8:0CoA) mitochondria + 5 H+ mitochondria + 5 Nicotinamide adenine dinucleotide - reduced mitochondria + 5 Acetyl-CoA mitochondria + 4 Flavin adenine dinucleotide reduced mitochondria  (mitochondrion)
   Genes: 34 or 35

6. Beta oxidation of fatty acid (FAOXC182806m)
   5 H2O mitochondria + linoleic coenzyme A mitochondria + 5 Nicotinamide adenine dinucleotide mitochondria + 3 Flavin adenine dinucleotide oxidized mitochondria + 5 Coenzyme A mitochondria → Octanoyl-CoA (n-C8:0CoA) mitochondria + 5 H+ mitochondria + 5 Nicotinamide adenine dinucleotide - reduced mitochondria + 5 Acetyl-CoA mitochondria + 3 Flavin adenine dinucleotide reduced mitochondria  (mitochondrion)
   Genes: 34 or 35

7. Beta oxidation of long chain fatty acid (FAOXC204)
   9 Coenzyme A mitochondria + 9 H2O mitochondria + 9 Nicotinamide adenine dinucleotide mitochondria + C20:4-CoA mitochondria + 5 Flavin adenine dinucleotide oxidized mitochondria → 9 H+ mitochondria + 10 Acetyl-CoA mitochondria + 5 Flavin adenine dinucleotide reduced mitochondria + 9 Nicotinamide adenine dinucleotide - reduced mitochondria  (mitochondrion)
   Genes: 34 or 35

8. electron transfer flavoprotein (ETF)
   Electron transfer flavoprotein oxidized mitochondria + Flavin adenine dinucleotide reduced mitochondria → Flavin adenine dinucleotide oxidized mitochondria + Electron transfer flavoprotein reduced mitochondria  (mitochondrion)
   Genes: 2108 and 2109

9. Electron transfer flavoprotein-ubiquinone oxidoreductase (ETFQO)
   Ubiquinone-10 mitochondria + Electron transfer flavoprotein reduced mitochondria → Electron transfer flavoprotein oxidized mitochondria + Ubiquinol-10 mitochondria  (mitochondrion)
   Genes: 2110

Genes: 2108, 2109, 2110, 34, 35